# Globoside SO3-Gb4Cer (t18:0)

SwissLipids class SLM:000758249.
Synonyms: SO3-3beta-D-GalNAc-(1->3)-alpha-D-Gal-(1->4)-beta-D-Gal-(1->4)-beta-D-Glc-(1<->1')-ceramide(t18:0)
Parent class: Globoside SO3-Gb4Cer
Formula: C45H80N2O27SR
SMILES: [C@H]([C@@H]([C@@H](CCCCCCCCCCCCCC)O)O)(NC(=O)*)CO[C@@H]1O[C@@H]([C@@H](O[C@@H]2O[C@@H]([C@H](O[C@@H]3[C@@H]([C@@H](O[C@H]4[C@@H]([C@H]([C@@H](O)[C@H](O4)CO)OS(=O)(=O)[O-])NC(C)=O)[C@H]([C@H](O3)CO)O)O)[C@@H]([C@H]2O)O)CO)[C@@H]([C@H]1O)O)CO
ChEBI: CHEBI:141159
Lipid structures in the class: 85